probable transcriptional regulator (PA5382); also called yeiE

Organism: Pseudomonas aeruginosa PAO1
Location: Cytoplasmic
General function: regulation of transcription, DNA-templated
Specific function: sequence-specific DNA binding transcription factor activity